GAR1: innate immunity interactions
Curated in InnateDB. Organism: Homo sapiens.

- RNF2 (RING1B) physically associates with GAR1 (physical association). coimmunoprecipitation, epithelial cell, prostate gland, PMID 24457600